# Retinoic acid receptor alpha (gene RARA, UniProt P10276, HMDBP01910, locus 17q21); also called Nuclear receptor subfamily 1 group B member 1, RAR-alpha

Organism: Homo sapiens
Type: enzyme
Location: Nucleus
General function: Involved in sequence-specific DNA binding transcription factor activity
Specific function: This is a receptor for retinoic acid. Retinoic acid has profound effects on vertebrate development, is a morphogen and is a powerful teratogen. This receptor controls cell function by directly regulating gene expression. Regulates expression of target genes in a ligand-dependent manner by recruiting chromatin complexes containing MLL5. Mediates retinoic acid-induced granulopoiesis
Domains: Hormone_recep (PF00104), zf-C4 (PF00105)

## Associated metabolites
all-trans-Retinoic acid; Adapalene (PMID 9204085, 9990415, 9990413, 9557255, 10651997); Acitretin (PMID 10459139, 9074840, 9153406, 19144697); Tazarotene (PMID 16144296, 9035701, 15383624, 14675762, 11519864, 10828316); Tamibarotene (PMID 17925887, 15843826, 11752352, 17611697, 15563242)

## Gene Ontology
Component: nucleus; intracellular membrane-bounded organelle; membrane-bounded organelle; organelle
Function: signal transducer activity; nucleic acid binding; dna binding; receptor activity; retinoic acid receptor activity; sequence-specific dna binding; ligand-dependent nuclear receptor activity; steroid hormone receptor activity; sequence-specific dna binding transcription factor activity; ion binding; molecular transducer activity; zinc ion binding; transition metal ion binding; binding; metal ion binding; cation binding
Process: regulation of transcription, dna-dependent; regulation of transcription; regulation of gene expression; regulation of macromolecule metabolic process; regulation of metabolic process; regulation of biological process; biological regulation

## References
PMID 15489334, PMID 9267036, PMID 10567404, PMID 19377461, PMID 2825036, PMID 8302850, PMID 10337631, PMID 2175878, PMID 2825025, PMID 8562957, PMID 12691149, PMID 11971969, PMID 16179254